A biosynthetic gene cluster
Organism: Streptomyces sp. S4 (NCBI taxon 889487)
Biosynthetic class: NRPS, Type I (release by macrolactonization); PKS, Type I
Locus: NZ_FR873698.1, positions 81953-106578. Evidence linking the locus to the compound: Knock-out studies; Enzymatic assays; Heterologous expression; Gene expression correlated with compound production
Annotation: completeness complete, quality questionable.

Genes, in cluster order
- STREPS4_RS11215 (WP_003946493.1; 173 aa, - strand): RNA polymerase sigma factor. predicted role: regulatory
- STREPS4_RS11220 (WP_026048085.1; 436 aa, - strand): condensation domain-containing protein. predicted role: biosynthetic, additional; domain order Condensation_LCL
- STREPS4_RS11225 (WP_010639240.1; 2897 aa, + strand): non-ribosomal peptide synthetase. predicted role: biosynthetic; domain order Condensation_Starter - AMP-binding - PCP - Condensation_LCL - CAL_domain - PKS_KR - PCP
- STREPS4_RS11230 (WP_010639241.1; 1273 aa, + strand): type I polyketide synthase. predicted role: biosynthetic; domain order PKS_KS(Hybrid-KS) - PKS_AT - PCP - Thioesterase
- STREPS4_RS11235 (WP_010639242.1; 408 aa, + strand): crotonyl-CoA carboxylase/reductase. predicted role: biosynthetic, additional; domain order PKS_ER; EC 1.3.1.85
- STREPS4_RS11240 (WP_010639243.1; 492 aa, - strand): AMP-binding protein. predicted role: biosynthetic, additional; domain order AMP-binding
- STREPS4_RS11245 (WP_003946500.1; 85 aa, - strand): acyl carrier protein. predicted role: biosynthetic, additional; domain order PP-binding
- STREPS4_RS11250 (WP_010639244.1; 351 aa, + strand): 1,2-phenylacetyl-CoA epoxidase subunit PaaA
- STREPS4_RS11255 (WP_003946502.1; 100 aa, + strand): 1,2-phenylacetyl-CoA epoxidase subunit PaaB
- STREPS4_RS11260 (WP_010639245.1; 262 aa, + strand): 1,2-phenylacetyl-CoA epoxidase subunit PaaC. EC 1.14.13.149
- STREPS4_RS11265 (WP_003946504.1; 172 aa, + strand): 1,2-phenylacetyl-CoA epoxidase subunit PaaD
- STREPS4_RS11270 (WP_010639247.1; 367 aa, + strand): 2Fe-2S iron-sulfur cluster-binding protein. predicted role: other
- STREPS4_RS11275 (WP_010639249.1; 258 aa, + strand): SDR family oxidoreductase. predicted role: biosynthetic, additional; domain order PKS_KR
- STREPS4_RS11280 (WP_003946507.1; 282 aa, + strand): tryptophan 2,3-dioxygenase family protein
- STREPS4_RS11285 (WP_010639251.1; 266 aa, + strand): alpha/beta fold hydrolase

Assembly line
Module 1 on STREPS4_RS11225 (NRPS type1): condensation (Starter) - adenylation selecting threonine [Activity assay]
Module 2 on STREPS4_RS11225 (NRPS type1): condensation (LCL) - adenylation selecting pyruvic acid [Activity assay]
Module 3 on STREPS4_RS11230 (PKS modular): ketosynthase - acyltransferase - thioesterase - ACP

References: PMID 21857911, PMID 22378565, PMID 22861048, PMID 22971101, PMID 23772837, PMID 24123503, PMID 25275920, PMID 24367419, PMID 11175751, PMID 13836892

This cluster makes antimycin (MIBiG BGC0000958).

Compounds
- antimycin: C28H40N2O9, 548.2734 Da; SMILES CCCCCC[C@@H]1[C@H]([C@@H](OC(=O)[C@H]([C@H](OC1=O)C)NC(=O)C2=C(C(=CC=C2)NC=O)O)C)OC(=O)CC(C)C; bioactivity: antifungal, cytotoxic; database ids pubchem:14957